ERBB4
Organism: Homo sapiens
Modification: phosphorylation
Protein name: Receptor tyrosine-protein kinase erbB-4

Substrates and sites (the sources may list a subunit or partner of the modifying enzyme):
- ERBB4: Tyr1056 [HPRD, KEA, PhosphoSite, phosphoELM; PMID 8617750]; Tyr1162 [PhosphoSite]; Tyr1188 [KEA; PMID 8617750]; Tyr1284 [PhosphoSite]
- STAT5A: Tyr694 [SIGNOR, Sparser; PMID 10508857, 15863494]